EC 5.2.1.8: peptidylprolyl isomerase (BRENDA) (part 6 of 14)

Inhibitors (-) (continued):
- cyclosporin A (no inhibition); Escherichia coli [Liu 1990a, Hayano 1991]
- cyclosporin A (no inhibition by cyclosporins); Methanothermococcus thermolithotrophicus [Furutani 1998]
- cyclosporin A (the combination of cyclosporin A or its analogues with other drugs, such as nucleotide analogues, e.g. 3'-azido-3'-deoxy-thymidine, or 2',3'-dideoxycytidine, HIV-1-protease inhibitors, and antibiotics, might provide long-term benefit to HIV-1-infected individuals); Homo sapiens [Huss 1996]
- cyclosporin A the sequence MeLeu9-trans-MeLeu10-MeVal is responsible for the efficient binding in the active site of cyclophilin. The cis-conformer is inactive as inhibitor; Homo sapiens [Kofron 1992]
- cyclosporine A; Staphylococcus aureus [Wiemels 2017]
- D-Ser(PO3H2)-Pro (1 mM, 20% inhibition); Homo sapiens [Zhang 2002]
- diethyl 1,3,8,10-tetrahydro-1,3,8,10-tetraoxoanthra[2,1,9-def:6,5,10-d'e'f']diisoquinoline-2,9-diacetate (IC50: 0.0015 mM); Mus musculus [Uchida 2003]
- diethyl 2,2'-(1,3,6,8-tetraoxo-1,3,6,8-tetrahydrobenzo[lmn][3,8]phenanthroline-2,7-diyl)diacetate; Homo sapiens, Rattus norvegicus [Rudrabhatla 2010]
- diethyl 2,2'-(1,3,8,10-tetraoxo-1,3,8,10-tetrahydroisoquinolino[4',5',6':6,5,10]anthra[2,1,9-def]isoquinoline-2,9-diyl)diacetate; Homo sapiens, Rattus norvegicus [Rudrabhatla 2010]
- diethyl-1,3,6,8-tetrahydro-1,3,6,8-tetraoxobenzo[lmn][3,8]phenanthroline 2,7-diacetate (IC50: 0.0015 mM, inhibitor with the least non-specific toxicity); Mus musculus [Uchida 2003]
- dipentamethylene thiuram monosulfide; Homo sapiens, Rattus norvegicus [Rudrabhatla 2010]
- epigallocatechin-3-gallate (10 microM, 55% residual activity); Homo sapiens [Hidaka 2018]
- ethyl (2S)-1-(4,4-dimethyl-2-oxohexanoyl)piperidine-2-carboxylate; Homo sapiens [Halt 1994]
- ethyl (2S)-1-[(2-methoxycyclohexyl)(oxo)acetyl]piperidine-2-carboxylate; Homo sapiens [Halt 1994]
- ethyl (2S)-1-[cyclohexyl(oxo)acetyl]piperidine-2-carboxylate; Homo sapiens [Halt 1994]
- ethyl 1-(4,4-dimethyl-2-oxopentanoyl)piperidine-2-carboxylate; Homo sapiens [Halt 1994]
- ethyl 1-(4-methyl-2-oxopentanethioyl)piperidine-2-carboxylate; Homo sapiens [Halt 1994]
- ethyl 1-(4-methyl-2-oxopentanoyl)piperidine-2-carboxylate; Homo sapiens [Halt 1994]
- ethyl 1-(5-ethoxy-4,4-dimethyl-2-oxopentanoyl)piperidine-2-carboxylate; Homo sapiens [Halt 1994]
- ethyl 1-[(1-methoxycyclohexyl)(oxo)acetyl]pyrrolidine-2-carboxylate; Homo sapiens [Halt 1994]
- ethyl 1-[(3-methoxytetrahydro-2H-pyran-2-yl)(oxo)acetyl]piperidine-2-carboxylate; Homo sapiens [Halt 1994]
- FK506; Escherichia coli, Arabidopsis thaliana, Homo sapiens, Thermus thermophilus, Vibrio anguillarum [Helbig 2011, Bissoli 2012, Ikura 2013, Quistgaard 2016, Kim 2014, Jo 2015]
- FK506 (0.0005 mM, almost complete inhibition); Corynebacterium glutamicum [Kallscheuer 2015]
- FK506 (50% inhibition at 0.00032 mM); Plasmodium falciparum [Monaghan 2005]
- FK506 (IC50: 110 nM); Zea mays [Hueros 1998]
- FK506 (IC50: 250 nM); Methanothermococcus thermolithotrophicus [Furutani 1998]
- FK506 (an immunosuppressive drug); Plasmodium vivax [Alag 2013]
- FK506 (binds at the catalytic domain); Saccharomyces cerevisiae [Monneau 2013]
- FK506 (only one of the 4 domains can be inhibited by the immunosuppressive drug); Gallus gallus [Zeng 1998]
- GPI-1046; Rattus norvegicus, Xenopus laevis [Shim 2009]
- Hg2+; Sus scrofa [Fischer 1984]
- juglone (Pin1 inhibition leads to relocalization of endogenous c-Rel to the cytoplasm coincident with lymphoma cell death and/or growth inhibition); Homo sapiens [Fan 2009]
- juglone (i.e. 5-hydroxy-1,4-naphthalenedione, from leaves, roots, and bark of plants of family Juglandaceae. The compound causes a partial unfolding of the PPIase active site); Homo sapiens, Rattus norvegicus [Rudrabhatla 2010]
- juglone (i.e. 5-hydroxy-1,4-naphthoquinone, natural inhibitor of Pin1); Homo sapiens [Lim 2011]
- juglone (i.e. 5-hydroxy-1,4-naphthoquinone, selective and irreversible inhibition. Juglone reduces PPIase activity but does not alter Pin1 expression); Homo sapiens [Shen 2009]
- juglone (pharmacological inhibitor of isoform Pin1, application of juglone partially prevents dephosphorylation of phosphoptotein Tau at Thr231); Rattus norvegicus [Galas 2006]
- lactalbumin (reduced and carboxymethylated, strong inhibition by the permanently unfolded protein); Bacillus subtilis [Goethel 1998]
- linear CRYPEVEIC; Homo sapiens [Duncan 2011]
- methyl N-([(1R,2E)-2-[(2S)-2-hydroxy-4-methylpentylidene]-1-methylcyclopentyl]carbonyl)-L-tyrosinate; Homo sapiens [Wang 2006]
- N,N''-(4,6-dibromo-1,3-phenylene)bis[3-(4-iodophenyl)urea]; Homo sapiens [Wu 2003]
- N,N'-1,3-phenylenebis(3,5-dichlorobenzamide); Homo sapiens [Wu 2003]
- NEM (cytosolic enzyme form); Zea mays [Sheldon 1996]
- non-folding vartiant of ribonuclease T1 (that lacks Pro39); Mycoplasma genitalium [Scholz 1998]
- PCMB; Sus scrofa [Fischer 1984]
- Phe-Ser(PO3H2)-PSI[CS-N]-Pro-Phe-NH-4-nitroanilide (IC50: 0.004 mM); Homo sapiens [Zhang 2002]
- Phe-Ser-PSI[CS-N]-Pro-Phe-NH-4-nitroanilide (IC50: 0.097 mM); Homo sapiens [Zhang 2002]
- Phenylglyoxal (cytosolic enzyme form); Zea mays [Sheldon 1996]
- QAEGPK (peptide corresponding to peptide QAEGP487KR at the N-terminus of the enzyme's isomerase domain. Peptide binds to the active site, but the enzyme does not catalyze its isomerization); Homo sapiens [Davis 2008]
- Rapamycin (50% inhibition at 0.00048 mM); Plasmodium falciparum [Monaghan 2005]
- Rapamycin (50% inhibition at 5 nM); Neisseria gonorrhoeae [Leuzzi 2005]
- Rapamycin (an immunosuppressive drug); Plasmodium vivax [Alag 2013]
- Rapamycin (binds at the catalytic domain); Saccharomyces cerevisiae [Monneau 2013]
- Rapamycin (inhibits the activity associated with the mitochondrial membranes); Pisum sativum [Breiman 1992]
- RNase T1 (reduced and carboxymethylated form of the P39A variant, strong inhibition by the permanently unfolded protein); Bacillus subtilis [Goethel 1998]
- SDS; Sus scrofa [Fischer 1984]
- Ser(PO3H2)-Pro (IC50: 2.0 mM); Homo sapiens [Zhang 2002]
- Ser-Pro; Homo sapiens [Zhang 2002]
- Ser-PSI[CS-N]-Pro; Homo sapiens [Zhang 2002]
- Suc-Ala-Ala-Pro-Phe-4-nitroanilide (transition-state analogue of peptidylprolyl isomerase activity of cyclophilin Cyp-18, Kd value 0.138 mM); Homo sapiens [Demange 2002]
- Suc-Ala-GlyPSI(PO2Et-N)Pro-Phe-4-nitroanilide (transition-state analogue of peptidylprolyl isomerase activity of cyclophilin Cyp-18, Kd value 0.02 mM. Selectively inhibits Cyp-18, but not enzyme isoform FKBP12); Homo sapiens [Demange 2002]
- succinyl-Ala-Ala-Pro-NH2 (IC50: 14 mM); Homo sapiens [Demange 2001]
- succinyl-Ala-Ala-Pro-Phe-4-carboxymethylanilide (IC50: 4.4 mM); Homo sapiens [Demange 2001]
- succinyl-Ala-Ala-Pro-Phe-4-nitroanilide (IC50: 0.54 mM); Homo sapiens [Demange 2001]
- succinyl-Ala-Pro-Phe-4-aminoanilide (IC50: 5.8 mM); Homo sapiens [Demange 2001]
- succinyl-Ala-Pro-Phe-4-carboxmethylanilide (IC50: 0.7 mM); Homo sapiens [Demange 2001]
- succinyl-Ala-Pro-Phe-4-nitroanilide (IC50: 0.17 mM); Homo sapiens [Demange 2001]
- succinyl-Pro-Phe-4-nitroanilide (IC50: 1.09 mM); Homo sapiens [Demange 2001]

Ki:
- 0.000001 mM for (3S,26aR)-19,19-dimethyl-3-(2-phenylethyl)-12,13,14,15,18,19,24,25,26,26a-decahydro-3H,10H-4,8-(metheno)pyrido[2,1-c][1,9,17,4]trioxazacyclotricosine-1,16,20,21(11H,23H)-tetrone; Homo sapiens [Holt 1993]
- 0.0000028 mM for benzyl (2S)-1-[[(1S,2R,5R)-1-hydroxy-5-[(1S)-1-methoxy-3-methylbutyl]-2-methylcyclohexyl](oxo)acetyl]piperidine-2-carboxylate; Homo sapiens [Tatlock 1995]
- 0.0000039 mM for cyclosporin A; Vicia faba [Luan 1994]
- 0.000005 mM for (1R)-1-[3-(diethenylcarbamoyl)phenyl]-3-phenylpropyl 1-(3,3-dimethyl-2-oxopentanoyl)piperidine-2-carboxylate; Homo sapiens [Yamashita 1994]
- 0.000005 mM for (1R)-3-phenyl-1-[3-(phenylcarbonyl)phenyl]propyl 1-(3,3-dimethyl-2-oxopentanoyl)piperidine-2-carboxylate; Homo sapiens [Yamashita 1994]
- 0.000007 mM for (1S)-1-cyclohexyl-3-phenylpropyl (2R)-1-(3,3-dimethyl-2-oxopentanoyl)piperidine-2-carboxylate; Homo sapiens [Holt 1993]
- 0.00001 mM for (1R)-1,3-diphenyl-1-propyl (2S)-1-(3,3-dimethyl-1,2-dioxopentyl)-2-piperidinecarboxylate; Homo sapiens [Holt 1993]
- 0.000012 mM for 3-(3,4,5-trimethoxyphenyl)propyl (2R)-1-(3,3-dimethyl-2-oxopentanoyl)piperidine-2-carboxylate; Homo sapiens [Holt 1993]
- 0.0000188 mM for cyclosporin A (pH 8.0, 15°C); Arabidopsis thaliana [Kaur 2015]
- 0.000019 mM for 4-phenyl-1-(3-pyridin-3-ylpropyl)butyl (2R)-1-[difluoro(3,4,5-trimethoxyphenyl)acetyl]piperidine-2-carboxylate; Homo sapiens [Dubowchik 2001]
- 0.00005 mM for 1-(2-phenylethyl)-4-pyridin-3-ylbutyl (2R)-1-[difluoro(3,4,5-trimethoxyphenyl)acetyl]piperidine-2-carboxylate; Homo sapiens [Dubowchik 2001]
- 0.00005 mM for alpha-lactalbumin (unfolded alpha-lactalbumin); Mycoplasma genitalium [Scholz 1998]
- 0.0000559 mM for 5-hydroxy-1,4-naphthoquinone (mutant enzyme C69A); Escherichia coli [Hennig 1998]
- 0.000059 mM for 1-phenyl-3-pyridin-3-ylpropyl (2R)-1-[difluoro(3,4,5-trimethoxyphenyl)acetyl]piperidine-2-carboxylate; Homo sapiens [Dubowchik 2001]
- 0.00006 mM for 3-phenyl-1-(2-pyridin-3-ylethyl)propyl 1-[difluoro(3,4,5-trimethoxyphenyl)acetyl]-D-prolinate; Homo sapiens [Dubowchik 2001]
- 0.000068 mM for benzyl (2S)-1-[[(1S,2R,5R)-1-hydroxy-5-[(1R)-1-methoxy-3-methylbut-2-en-1-yl]-2-methylcyclohexyl](oxo)acetyl]piperidine-2-carboxylate; Homo sapiens [Tatlock 1995]
- 0.000081 mM for benzyl (2S)-1-[[(1S,2R,5R)-1-hydroxy-5-[(1S)-1-methoxyethyl]-2-methylcyclohexyl](oxo)acetyl]piperidine-2-carboxylate; Homo sapiens [Tatlock 1995]
- 0.000084 mM for 1-benzyl-2-pyridin-3-ylethyl 1-[difluoro(3,4,5-trimethoxyphenyl)acetyl]-D-prolinate; Homo sapiens [Dubowchik 2001]
- 0.00009 mM for 4-phenyl-1-(2-pyridin-3-ylethyl)butyl (2R)-1-[difluoro(3,4,5-trimethoxyphenyl)acetyl]piperidine-2-carboxylate; Homo sapiens [Dubowchik 2001]
- 0.0001 mM for (24aS)-17,17-dimethylhexadecahydropyrido[2,1-c][1,9,4]dioxazacyclohenicosine-1,14,18,19(3H,21)-tetrone; Homo sapiens [Holt 1993]
- 0.00016 mM for (1S)-1,3-diphenylpropyl 1-(benzylsulfonyl)piperidine-2-carboxylate; Homo sapiens [Halt 1994]
- 0.0002 mM for (1S)-1-phenyl-3-(3,4,5-trimethoxyphenyl)propyl 1-(3,3-dimethylbutanoyl)piperidine-2-carboxylate; Homo sapiens [Halt 1994]
- 0.0002 mM for cyclic CRYPEVEIC (using Trp-Phe-Tyr-pSer-Pro-Arg-4-nitroanilide as substrate, in 50 mM HEPES, 0.1 M NaCl, 5 mM NaN3, pH 7.4, at 22°C); Homo sapiens [Duncan 2011]
- 0.00023 mM for 3-(3,4,5-trimethoxyphenyl)propyl 1-(benzylsulfonyl)piperidine-2-carboxylate; Homo sapiens [Halt 1994]
- 0.00052 mM for cyclic CRYPEVEIC (using succinyl-Ala-Glu-(cis)-Pro-Phe-4-nitroanilide as substrate, in 50 mM HEPES, 0.1 M NaCl, 5 mM NaN3, pH 7.4, at 22°C); Homo sapiens [Duncan 2011]
- 0.0006 mM for (5'-fluoro-2',4-dihydroxybiphenyl-3-yl)(2-methyl-1-benzothiophen-3-yl)methanethione (pH and temperature not specified in the publication); Homo sapiens [Hediger 2012]
- 0.00066 mM for ethyl (2S)-1-(4,4-dimethyl-2-oxohexanoyl)piperidine-2-carboxylate; Homo sapiens [Halt 1994]
- 0.001 mM for (2,5-dimethyl-1-benzofuran-3-yl)(2-hydroxy-5-iodophenyl)methanone (pH and temperature not specified in the publication); Homo sapiens [Hediger 2012]
- 0.001 mM for ethyl (2S)-1-[(2-methoxycyclohexyl)(oxo)acetyl]piperidine-2-carboxylate; Homo sapiens [Halt 1994]
- 0.001 mM for ethyl 1-(5-ethoxy-4,4-dimethyl-2-oxopentanoyl)piperidine-2-carboxylate; Homo sapiens [Halt 1994]
- 0.0012 mM for 2-oxo-2-[(1R,10S)-5-phenoxy-3,8-dioxa-14-azabicyclo[8.3.1]tetradec-14-yl]-1-(3,4,5-trimethoxyphenyl)ethanone (pH 8.0); Homo sapiens [Babine 1996]
- 0.0012 mM for Ac-Lys(Nepsilon-biotinoyl)-Ala-Ala-beta-(3-benzothienyl)Ala-D-Thr(PO3H2)-piperidine-2-carboxylic acid-beta-(2-naphthyl)Ala-Gln-NH2 (pH 7.8, 10°C); Homo sapiens [Wildemann 2006]
- 0.0018 mM for (5'-fluoro-2',4-dihydroxybiphenyl-3-yl)(2-methyl-1-benzofuran-3-yl)methanethione (pH and temperature not specified in the publication); Homo sapiens [Hediger 2012]
- 0.002 mM for ethyl (2S)-1-[cyclohexyl(oxo)acetyl]piperidine-2-carboxylate; Homo sapiens [Halt 1994]
- 0.002 mM for ethyl 1-(4,4-dimethyl-2-oxopentanoyl)piperidine-2-carboxylate; Homo sapiens [Halt 1994]
- 0.002 mM for ethyl 1-(4-methyl-2-oxopentanoyl)piperidine-2-carboxylate; Homo sapiens [Halt 1994]
- 0.002-0.006 mM for (1R)-3-(3,4-dimethoxyphenyl)-1-phenylpropyl 1-(3,3-dimethyl-2-oxopentanoyl)piperidine-2-carboxylate; Homo sapiens [Halt 1994]
- 0.0021 mM for (5'-fluoro-2',4-dihydroxy-1,1'-biphenyl-3-yl)(2-methyl-1-benzofuran-3-yl)methanone (pH and temperature not specified in the publication); Homo sapiens [Hediger 2012]
- 0.00222 mM for (1,2-dimethyl-1H-indol-3-yl)(5'-fluoro-2',4-dihydroxy-1,1'-biphenyl-3-yl)methanone (pH and temperature not specified in the publication); Homo sapiens [Hediger 2012]
- 0.0023 mM for 3-phenylpropyl 1-(2-hydroxy-3,3-dimethylpentanoyl)piperidine-2-carboxylate; Homo sapiens [Halt 1994]
- 0.0026 mM for (5-bromo-2-hydroxyphenyl)(2,5-dimethyl-1-benzofuran-3-yl)methanone (pH and temperature not specified in the publication); Homo sapiens [Hediger 2012]
- 0.0029 mM for (5'-fluoro-2',4-dimethoxybiphenyl-3-yl)(2-methyl-1-benzofuran-3-yl)methanethione (pH and temperature not specified in the publication); Homo sapiens [Hediger 2012]
- 0.0034 mM for cycloheximide; Homo sapiens [Christner 1999]
- 0.00366 mM for (2-butyl-1-benzothiophen-3-yl)(5'-fluoro-2',4-dihydroxy-1,1'-biphenyl-3-yl)methanone (pH and temperature not specified in the publication); Homo sapiens [Hediger 2012]
- 0.0037 mM for (5'-fluoro-2',4-dihydroxy-1,1'-biphenyl-3-yl)(2-methyl-1-benzothiophen-3-yl)methanone (pH and temperature not specified in the publication); Homo sapiens [Hediger 2012]
- 0.004 mM for ethyl 1-[(3-methoxytetrahydro-2H-pyran-2-yl)(oxo)acetyl]piperidine-2-carboxylate; Homo sapiens [Halt 1994]
- 0.004-0.01 mM for (1R)-1-naphthalen-2-yl-3-phenylpropyl 1-(3,3-dimethyl-2-oxopentanoyl)piperidine-2-carboxylate; Homo sapiens [Halt 1994]
- 0.0041 mM for (2,5-dimethyl-1-benzofuran-3-yl)[2-hydroxy-5-(trifluoromethyl)phenyl]methanone (pH and temperature not specified in the publication); Homo sapiens [Hediger 2012]
- 0.0043 mM for ethyl 1-(4-methyl-2-oxopentanethioyl)piperidine-2-carboxylate; Homo sapiens [Halt 1994]
- 0.0048 mM for Ac-Lys(Nepsilon-biotinoyl)-Ala-Ala-Phe-D-Thr(PO3H2)-piperidine-2-carboxylic acid-beta-(2-naphthyl)Ala-Gln-NH2 (pH 7.8, 10°C); Homo sapiens [Wildemann 2006]
- 0.007 mM for (1R)-1-cyclohexyl-3-phenylpropyl 1-(3,3-dimethyl-2-oxopentanoyl)piperidine-2-carboxylate; Homo sapiens [Halt 1994]
- 0.0072 mM for (2,5-dimethyl-1-benzofuran-3-yl)[4-hydroxy-4'-(trifluoromethoxy)-1,1'-biphenyl-3-yl]methanone (pH and temperature not specified in the publication); Homo sapiens [Hediger 2012]
- 0.0074 mM for (2,5-dimethyl-1-benzofuran-3-yl)(2-hydroxy-5-methylphenyl)methanone (pH and temperature not specified in the publication); Homo sapiens [Hediger 2012]
- 0.0079 mM for 1-(pyridin-4-ylthio)bicyclo[3.3.1]nonan-3-one; Homo sapiens [Babine 1995]
- 0.008 mM for ethyl 1-[(1-methoxycyclohexyl)(oxo)acetyl]pyrrolidine-2-carboxylate; Homo sapiens [Halt 1994]
- 0.0081 mM for 2-[(1R,10S)-3,8-dioxa-14-azabicyclo[8.3.1]tetradec-14-yl]-2-oxo-1-(3,4,5-trimethoxyphenyl)ethanone (pH 8.0); Homo sapiens [Babine 1996]
- 0.0083 mM for 1-[(1R,10S)-3,8-dioxa-14-azabicyclo[8.3.1]tetradec-14-yl]-3,3-dimethyl-1-oxopentan-2-one (pH 8.0); Homo sapiens [Babine 1996]
- 0.0086 mM for (E)-2-(2-hydroxy-2-isobutylethy 1idene)-1-meth ylcyclopentane-(L)-tyrosylcarboxamide (0°C, pH 8.0); Homo sapiens [Andres 1993]
- 0.009 mM for (1R)-1-phenyl-3-(3,4,5-trimethoxyphenyl)propyl 1-(3,3-dimethyl-2-oxopentanoyl)piperidine-2-carboxylate; Homo sapiens [Halt 1994]
- 0.009 mM for (1R)-3-(1,3-benzodioxol-5-yl)-1-phenylpropyl 1-(3,3-dimethyl-2-oxopentanoyl)piperidine-2-carboxylate; Homo sapiens [Halt 1994]
- 0.009 mM for [(1S,2R,3S,6R,7aR)-2-(benzylcarbamoyl)-6-methoxy-3-naphthalen-2-ylhexahydro-1H-pyrrolizin-1-yl]methyl dihydrogen phosphate; Homo sapiens [Siegrist 2007]
- 0.0092 mM for 1-(phenylthio)bicyclo[3.3.1]nonan-3-one; Homo sapiens [Babine 1995]
- 0.01 mM for (1R)-1,3-diphenylpropyl 1-(3,3-dimethyl-2-oxopentanoyl)piperidine-2-carboxylate; Homo sapiens [Halt 1994]
- 0.01 mM for (1R)-3-cyclohexyl-1-phenylpropyl 1-(3,3-dimethyl-2-oxopentanoyl)piperidine-2-carboxylate; Homo sapiens [Halt 1994]
- 0.012 mM for 3-(3,4,5-trimethoxyphenyl)propyl 1-(3,3-dimethyl-2-oxopentanoyl)piperidine-2-carboxylate; Homo sapiens [Halt 1994]
- 0.015 mM for [(1S,2R,3S,7aR)-2-(benzylcarbamoyl)-3-naphthalen-2-ylhexahydro-1H-pyrrolizin-1-yl]methyl dihydrogen phosphate; Homo sapiens [Siegrist 2007]
- 0.016 mM for [(1S,2R,3S,7aR)-2-(benzylcarbamoyl)-3-(pentafluorophenyl)hexahydro-1H-pyrrolizin-1-yl]methyl dihydrogen phosphate; Homo sapiens [Siegrist 2007]
- 0.0167 mM for 1-(3-hydroxyphenoxy)bicyclo[3.3.1]nonan-3-one; Homo sapiens [Babine 1995]
- 0.0183 mM for Ac-Phe-D-Thr(PO3H2)-piperidine-2-carboxylic acid-beta-(2-naphthyl)Ala-Gln-NH2 (pH 7.8, 10°C); Homo sapiens [Wildemann 2006]
- 0.02 mM for (1R)-3-cyclohexyl-1-phenylpropyl 1-[cyclohexyl(oxo)acetyl]piperidine-2-carboxylate; Homo sapiens [Halt 1994]
- 0.026 mM for [(1S,2R,3S,6S,7aR)-2-(benzylcarbamoyl)-6-fluoro-3-naphthalen-2-ylhexahydro-1H-pyrrolizin-1-yl]methyl dihydrogen phosphate; Homo sapiens [Siegrist 2007]
- 0.03 mM for 15,15-dimethyltetradecahydropyrido[2,1-c][1,9,4]dioxazacyclononadecine-1,12,16,17(3H,19H)-tetrone; Homo sapiens [Luengo 1994]
- 0.032 mM for [(1S,2R,3S,7aR)-2-[(1,3-benzodioxol-5-ylmethyl)carbamoyl]-3-naphthalen-2-ylhexahydro-1H-pyrrolizin-1-yl]methyl dihydrogen phosphate; Homo sapiens [Siegrist 2007]
- 0.044 mM for [(1S,2R,3S,7aR)-2-(benzylcarbamoyl)-3-phenylhexahydro-1H-pyrrolizin-1-yl]methyl dihydrogen phosphate; Homo sapiens [Siegrist 2007]
- 0.044 mM for linear CRYPEVEIC (using succinyl-Ala-Glu-(cis)-Pro-Phe-4-nitroanilide as substrate, in 50 mM HEPES, 0.1 M NaCl, 5 mM NaN3, pH 7.4, at 22°C); Homo sapiens [Duncan 2011]
- 0.055 mM for 1-benzyl-3-phenylpropyl 1-(3,3-dimethyl-2-oxopentanoyl)piperidine-2-carboxylate; Homo sapiens [Halt 1994]
- 0.183 mM for Ac-Lys(Nepsilon-biotinoyl)-Ala-Ala-beta-(3-benzothienyl)Ala-Thr(PO3H2)-piperidine-2-carboxylic acid-beta-(2-naphthyl)Ala-Gln-NH2 (pH 7.8, 10°C); Homo sapiens [Wildemann 2006]
- 0.258 mM for Ac-beta-(3-benzothienyl)Ala-Thr(PO3H2)-piperidine-2-carboxylic acid-beta-(2-naphthyl)Ala-Gln-NH2 (pH 7.8, 10°C); Homo sapiens [Wildemann 2006]
- 0.547 mM for Ac-Phe-Thr(PO3H2)-piperidine-2-carboxylic acid-beta-(2-naphthyl)Ala-Gln-NH2 (pH 7.8, 10°C); Homo sapiens [Wildemann 2006]
- 1 mM for Ser(PO3H2)-Pro; Homo sapiens [Zhang 2002]
- 19 mM for Ala-Pro; Homo sapiens [Zhang 2002]
- 27 mM for Ser-Pro; Homo sapiens [Zhang 2002]

References:
[Fischer 1984] Fischer, G.; Bang, H.; Mech, C. Nachweis einer Enzymkatalyse fur die cis-trans-Isomerisierung der Peptidbindung in prolinhaltigen Peptiden (1984), Biomed. Biochim. Acta, 43, 1101-1111.
[Zeng 1998] Zeng, B.; MacDonald, J.R.; Bann, J.G.; Beck, K.; Gambee, J.E.; Boswell, B.A. Chicken FK506-binding protein, FKBP65, a member of the FKBP family of peptidylprolyl cis-trans isomerases, is only partially inhibited by FK506 (1998), Biochem. J., 330, 109-114.
[Huss 1996] Huss, R. Inhibition of cyclophilin function in HIV-I infection by cyclosporin A (1996), Trends Immunol., 17, 259-260.
[Furutani 1998] Furutani, M.; Iida, T.; Yamano, S.; Kamino, K.; Maruyama, T. Biochemical and genetic characterization of an FK506-sensitive peptidyl prolyl cis-trans isomerase from a thermophilic archaeon, Methanococcus thermolithotrophicus (1998), J. Bacteriol., 180, 388-394.
[Kofron 1992] Kofron, J.L.; Kuzmic, P.; Kishore, V.; Gemmecker, G.; Fesik, S.W.; Rich, D.H. Lithium chloride pertubation of cis-trans peptide bond equilibria: effect on conformational equilibria in cyclosporin A and on time-dependent inhibition of cyclophilin (1992), J. Am. Chem. Soc., 114, 2670-2675.
[Sheldon 1996] Sheldon, P.S.; Venis, M.A. Purification and characterization of cytosolic and microsomal cyclophilins from maize (Zea mays) (1996), Biochem. J., 315, 965-969.
[Liu 1990a] Liu, J.; Walsh, C.T. Peptidyl-prolyl cis-trans-isomerase from Escherichia coli: A periplasmic homolog of cyclophilin that is not inhibited by cyclosporin A (1990), Proc. Natl. Acad. Sci. USA, 87, 4028-4032.
[Hayano 1991] Hayano, T.; Takahashi, N.; Kato, S.; Maki, N.; Suzuki, M. Two distinct forms of peptidylprolyl-cis-trans-isomerase are expressed separately in periplasmic and cytoplasmic compartments of Escherichia coli cells (1991), Biochemistry, 30, 3041-3048.
[Goethel 1998] Goethel, S.F.; Scholz, C.; Schmid, F.X.; Marahiel, M.A. Cyclophilin and trigger factor from Bacillus subtilis catalyze in vitro protein folding and are necessary for viability under starvation conditions (1998), Biochemistry, 37, 13392-13399.
[Hennig 1998] Hennig, L.; Christner, C.; Kipping, M.; Schelbert, B.; Rucknagel, K.P.; Grabley, S.; Kullertz, G.; Fischer, G. Selective inactivation of parvulin-like peptidyl-prolyl cis/trans isomerases by juglone (1998), Biochemistry, 37, 5953-5960.
[Zhang 2002] Zhang, Y.; Fuessel, S.; Reimer, U.; Schutkowski, M.; Fischer, G. Substrate-based design of reversible Pin1 inhibitors (2002), Biochemistry, 41, 11868-11877.
[Uchida 2003] Uchida, T.; Takamiya, M.; Takahashi, M.; Miyashita, H.; Ikeda, H.; Terada, T.; Matsuo, Y.; Shirouzu, M.; Yokoyama, S.; Fujimori, F.; Hunter, T. Pin1 and Par14 peptidyl prolyl isomerase inhibitors block cell proliferation (2003), Chem. Biol., 10, 15-24.
[Demange 2001] Demange, L.; Moutiez, M.; Vaudry, K.; Dugave, C. Interaction of human cyclophilin hCyp-18 with short peptides suggests the existence of two functionally independent subsites (2001), FEBS Lett., 505, 191-195.
[Breiman 1992] Breiman, A.; Fawcett, T.W.; Ghirardi, M.L.; Mattoo, A.K. Plant organelles contain distinct peptidylprolyl cis,trans-isomerases (1992), J. Biol. Chem., 267, 21293-21296.
[Scholz 1998] Scholz, C.; Mucke, M.; Rape, M.; Pecht, A.; Pahl, A.; Bang, H.; Schmid, F.X. Recognition of protein substrates by the prolyl isomerase trigger factor is independent of proline residues (1998), J. Mol. Biol., 277, 723-732.
[Luan 1994] Luan, S.; lane, W.S.; Schreiber, S.L. pCyP B: A chloroplast-localized, heat shock-responsive cyclophilin from fava bean (1994), Plant Cell, 6, 885-892.
[Hueros 1998] Hueros, G.; Rahfeld, J.; Salamini, F.; Thompson, R. A maize FK506-sensitive immunophilin, mzFKBP-66, is a peptidylproline cis-trans-isomerase that interacts with calmodulin and a 36-kDa cytoplasmic protein (1998), Planta, 205, 121-131.
[Monaghan 2005] Monaghan, P.; Bell, A. A Plasmodium falciparum FK506-binding protein (FKBP) with peptidyl-prolyl cis-trans isomerase and chaperone activities (2005), Mol. Biochem. Parasitol., 139, 185-195.
[Leuzzi 2005] Leuzzi, R.; Serino, L.; Scarselli, M.; Savino, S.; Fontana, M.R.; Monaci, E.; Taddei, A.; Fischer, G.; Rappuoli, R.; Pizza, M. Ng-MIP, a surface-exposed lipoprotein of Neisseria gonorrhoeae, has a peptidyl-prolyl cis/trans isomerase (PPIase) activity and is involved in persistence in macrophages (2005), Mol. Microbiol., 58, 669-681.
[Halt 1994] Halt, D.A.; Konialian-Beck, A.L.; Oh, H.J.; Yen, H.K.; Rozamus, L.W.; Krog, A.J.; Erhard, K.F.; Ortiz, E.; Levy, M.A.; Brandt, M.; Bossard, M.; Luengo, J.I. Structure-activity studies of synthetic FKBP ligands as peptidyl-prolyl isomerase inhibitors (1994), Bioorg. Med. Chem. Lett., 4, 315-322.
[Luengo 1994] Luengo, J.I.; Konialian-Beck, A.; Levy, M.A.; Brandt, M.; Eggleston, D.S.; Holt, D.A. Synthesis and structure-activity relationship of macrocyclic FKBP ligands (1994), Bioorg. Med. Chem. Lett., 4, 321-324.
[Yamashita 1994] Yamashita, D.S.; Oh, H.J.; Yen, H.K.; Bossard, M.J.; Brandt, M.; Levy, M.A.; Newman-Tarr,T.; Badger,A.; Luengo J.I.; Halt, D.A. Design, synthesis and evaluation of dual domain FKBP ligands (1994), Bioorg. Med. Chem. Lett., 4, 325-328.
[Babine 1995] Babine, R.E.; Bleckman, T.M.; Kissinger, C.R.; Showalter, R.; Pelletier, L.A.; Lewis, C.; Tucker, K.; Moomaw, E.; Parge H.E.; Villafranca, J.E. Design, synthesis and X-ray crystallographic studies of novel FKBP-12 ligands (1995), Bioorg. Med. Chem. Lett., 5, 1719-1724.
[Tatlock 1995] Tatlock, J.H.; Kalish, V.j.; Parge, H.E.; Knighton, D.R.; Showalter, R.E.; Lewis, C.T.; French, J.V.; Villafranca, J.E. High-affinity FKBP-12 ligands derived from (R)-(-)-carvone. Synthesis and evaluation of FK506 pyranose ring replacements (1995), Bioorg. Med. Chem. Lett., 5, 2489-2492.
[Babine 1996] Babine, R.E.; Bleckman, T.M.; Littlefield, E.S.; Parge, H.E.; Pelletier, L.A.K.; Lewis, C.T.; French, J.V.; Imbacuan, M.; Katoh, S.; Tatlock, J.H.; Showalter, R.E.; Villafranca, J.E. Design, synthesis and X-ray crystallographic studies of [7.3.1] and [8.3.1] macrocyclic FKBP-12 ligands (1996), Bioorg. Med. Chem. Lett., 6, 385-390.
[Wang 2006] Wang, X.J.; Etzkorn, F.A. Peptidyl-prolyl isomerase inhibitors (2006), Biopolymers, 84, 125-146.
[Siegrist 2007] Siegrist, R.; Zurcher, M.; Baumgartner, C.; Seiler, P.; Diederich, F.; Daum, S.; Fischer, G.; Klein, C.; Dangl, M.; Schwaiger, M. A novel synthesis of highly substituted perhydropyrrolizines, perhydroindolizines, and pyrrolidines: inhibition of the peptidyl-prolyl cis/trans isomerase (PPIase) Pin1 (2007), Helv. Chim. Acta, 90, 217-259.
[Holt 1993] Holt, D.A.; Luengo, J.I.; Yamashita, D.S.; Oh, H.J.; Konialian, A.L.; Yen, H.K.; Rozamus, L.W.; Brandt, M.; Bossard, M.J.; Levy, m.A.; Eggleston, D.S.; g Liang, J.; Schultz, L.W.; Stout, t.J.; Clardyt, J. Design, synthesis and kinetic evaluation of high-affinity FKBP ligands and the X-ray Crystal structures of their complexes with FKBP12 (1993), J. Am. Chem. Soc., 115, 9925-9938.
[Galas 2006] Galas, M.C.; Dourlen, P.; Begard, S.; Ando, K.; Blum, D.; Hamdane, M.; Buee, L. The peptidylprolyl cis/trans-isomerase Pin1 modulates stress-induced dephosphorylation of Tau in neurons. Implication in a pathological mechanism related to Alzheimer disease (2006), J. Biol. Chem., 281, 19296-19304.
[Christner 1999] Christner, C.; Wyrwa, R.; Marsch, S.; Kullertz, G.; Thiericke, R.; Grabley, S.; Schumann, D.; Fischer, G. Synthesis and cytotoxic evaluation of cycloheximide derivatives as potential inhibitors of FKBP12 with neurogenerative properties (1999), J. Med. Chem., 42, 3615-3622.
[Demange 2002] Demange, L.; Moutiez, M.; Dugave, C. Synthesis and evaluation of Glypsi(PO2R-N)Pro-containing pseudopeptides as novel inhibitors of the human cyclophilin hCyp-18 (2002), J. Med. Chem., 45, 3928-3933.
[Wu 2003] Wu, Y-Q.; Belyakov, S.; choi, c.; Limburg, D.; thomas, b.E.; Vaal, m.; Wei, L.; Wilkinson, D.E.; Holmes, A.; Fuller, M.; McCormick, J.; Conolly, M.; Moeller, T.; Steiner, J.; Hamilton, G.S. Synthesis and biological evaluation of non-peptidic cyclophilin ligands (2003), J. Med. Chem., 46, 1112-1115.
[Wildemann 2006] Wildemann, D.; Erdmann, F.; Alvarez, B.H.; Stoller, G.; Zhou, X.Z.; Fanghaenel, J.; Schutkowski, M.; Lu, K.P.; Fischer, G. Nanomolar inhibitors of the peptidyl prolyl cis/trans isomerase Pin1 from combinatorial peptide libraries (2006), J. Med. Chem., 49, 2147-2150.
[Andres 1993] Andres, C.J.; Macdonald, T.L. Conformationally defined analogs of prolylamides. trans-Prolyl peptidomimetics (1993), J. Org. Chem., 58, 6609-6613.
[Dubowchik 2001] Dubowchik, G.M.; Vrudhula, V.M.; Dasgupta, B.; Ditta, J.; Chen, T.; Sheriff, S.; Sipman, K.; Witmer, M.; Tredup, J.; Vyas, d.M.; Verdoorn, T.A.; Bollini, S.; Vinitsky, A. 2-aryl-2,2-difluoroacetamide FKBP12 ligands: synthesis and X-ray structural studies (2001), Org. Lett., 3, 3987-3990.
[Davis 2008] Davis, T.L.; Walker, J.R.; Ouyang, H.; MacKenzie, F.; Butler-Cole, C.; Newman, E.M.; Eisenmesser, E.Z.; Dhe-Paganon, S. The crystal structure of human WD40 repeat-containing peptidylprolyl isomerase (PPWD1) (2008), FEBS J., 275, 2283-2295.
[Fan 2009] Fan, G.; Fan, Y.; Gupta, N.; Matsuura, I.; Liu, F.; Zhou, X.Z.; Lu, K.P.; Gelinas, C. Peptidyl-prolyl isomerase Pin1 markedly enhances the oncogenic activity of the rel proteins in the nuclear factor-kappaB family (2009), Cancer Res., 69, 4589-4597.
[Rudrabhatla 2010] Rudrabhatla, P.; Pant, H.C. Phosphorylation-specific peptidyl-prolyl isomerization of neuronal cytoskeletal proteins by Pin1: implications for therapeutics in neurodegeneration (2010), J. Alzheimers Dis., 19, 389-403.
[Shen 2009] Shen, Z.J.; Esnault, S.; Schinzel, A.; Borner, C.; Malter, J.S. The peptidyl-prolyl isomerase Pin1 facilitates cytokine-induced survival of eosinophils by suppressing Bax activation (2009), Nat. Immunol., 10, 257-265.
[Shim 2009] Shim, S.; Yuan, J.P.; Kim, J.Y.; Zeng, W.; Huang, G.; Milshteyn, A.; Kern, D.; Muallem, S.; Ming, G.L.; Worley, P.F. Peptidyl-prolyl isomerase FKBP52 controls chemotropic guidance of neuronal growth cones via regulation of TRPC1 channel opening (2009), Neuron, 64, 471-483.
[Helbig 2011] Helbig, S.; Patzer, S.I.; Schiene-Fischer, C.; Zeth, K.; Braun, V. Activation of colicin M by the FkpA prolyl cis-trans isomerase/chaperone (2011), J. Biol. Chem., 286, 6280-6290.
[Duncan 2011] Duncan, K.E.; Dempsey, B.R.; Killip, L.E.; Adams, J.; Bailey, M.L.; Lajoie, G.A.; Litchfield, D.W.; Brandl, C.J.; Shaw, G.S.; Shilton, B.H. Discovery and characterization of a nonphosphorylated cyclic peptide inhibitor of the peptidylprolyl isomerase, Pin1 (2011), J. Med. Chem., 54, 3854-3865.
[Lim 2011] Lim, Y.S.; Tran, H.T.; Park, S.J.; Yim, S.A.; Hwang, S.B. Peptidyl-prolyl isomerase Pin1 is a cellular factor required for hepatitis C virus propagation (2011), J. Virol., 85, 8777-8888.
[Hediger 2012] Hediger, T.; Frank, W.; Schumann, M.; Fischer, G.; Braun, M. Aryl hetaryl ketones and thioketones as efficient inhibitors of peptidyl-prolyl cis-trans isomerases (2012), Chem. Biodivers., 9, 2618-2634.
[Alag 2013] Alag, R.; Balakrishna, A.M.; Rajan, S.; Qureshi, I.A.; Shin, J.; Lescar, J.; Grueber, G.; Yoon, H.S. Structural insights into substrate binding by PvFKBP35, a peptidylprolyl cis-trans isomerase from the human malarial parasite Plasmodium vivax (2013), Eukaryot. Cell, 12, 627-634.
[Monneau 2013] Monneau, Y.R.; Soufari, H.; Nelson, C.J.; Mackereth, C.D. Structure and activity of the peptidyl-prolyl isomerase domain from the histone chaperone Fpr4 toward histone H3 proline isomerization (2013), J. Biol. Chem., 288, 25826-25837.
[Bissoli 2012] Bissoli, G.; Ninoles, R.; Fresquet, S.; Palombieri, S.; Bueso, E.; Rubio, L.; Garcia-Sanchez, M.J.; Fernandez, J.A.; Mulet, J.M.; Serrano, R. Peptidyl-prolyl cis-trans isomerase ROF2 modulates intracellular pH homeostasis in Arabidopsis (2012), Plant J., 70, 704-716.
[Ikura 2013] Ikura, T.; Ito, N. Peptidyl-prolyl isomerase activity of FK506 binding protein 12 prevents tau peptide from aggregating (2013), Protein Eng. Des. Sel., 26, 539-546.
[Kallscheuer 2015] Kallscheuer, N.; Bott, M.; van Ooyen, J.; Polen, T. Single-domain peptidyl-prolyl cis/trans psomerase FkpA from Corynebacterium glutamicum improves the biomass yield at increased growth temperatures (2015), Appl. Environ. Microbiol., 81, 7839-7850 .
[Hidaka 2018] Hidaka, M.; Kosaka, K.; Tsushima, S.; Uchida, C.; Takahashi, K.; Takahashi, N.; Tsubuki, M.; Hara, Y.; Uchida, T. Food polyphenols targeting peptidyl prolyl cis/trans isomerase Pin1 (2018), Biochem. Biophys. Res. Commun., 499, 681-687 .
[Quistgaard 2016] Quistgaard, E.; Weininger, U.; Ural-Blimke, Y.; Modig, K.; Nordlund, P.; Akke, M.; Loew, C. Molecular insights into substrate recognition and catalytic mechanism of the chaperone and FKBP peptidyl-prolyl isomerase SlyD (2016), BMC Biol., 14, 82 .
[Wiemels 2017] Wiemels, R.; Cech, S.; Meyer, N.; Burke, C.; Weiss, A.; Parks, A.; Shaw, L.; Carroll, R. An intracellular peptidyl-prolyl cis/ trans isomerase is required for folding and activity of the Staphylococcus aureus secreted virulence factor nuclease (2017), J. Bacteriol., 199, e00453 .
[Kaur 2015] Kaur, G.; Singh, S.; Singh, H.; Chawla, M.; Dutta, T.; Kaur, H.; Bender, K.; Snedden, W.A.; Kapoor, S.; Pareek, A.; Singh, P. Characterization of peptidyl-prolyl cis-trans isomerase- and calmodulin-binding activity of a cytosolic Arabidopsis thaliana cyclophilin AtCyp19-3 (2015), PLoS ONE, 10, e0136692 .
[Kim 2014] Kim, S.H.; Lee, J.M.; Kang, D.S.; Kim, D.G.; Ahn, S.H.; Kong, I.S. Expression, purification and characterization of soluble recombinant peptidyl-prolyl cis/trans isomerase from Vibrio anguillarum (2014), Protein Expr. Purif., 101, 54-60 .
[Jo 2015] Jo, G.A.; Lee, J.M.; No, G.; Kang, D.S.; Kim, S.H.; Ahn, S.H.; Kong, I.S. Isolation and characterization of a 17-kDa FKBP-type peptidyl-prolyl cis/trans isomerase from Vibrio anguillarum (2015), Protein Expr. Purif., 110, 130-137 .